Rabeprazole
Rattus norvegicus, Comparative Toxicogenomics Database, MeSH D064750

Rabeprazole results in decreased expression of mRNA:
- C1qa, C1qc, C4bpa, C4bpb, Cfi, Serping1 (PMID 25626140)

Rabeprazole results in increased expression of mRNA:
- Cyp1a1, Cyp1a2, Retsat, Ugt1a1, Ugt2b1 (PMID 25626140)

Interactions in context:
- Rabeprazole promotes the reaction [SLC18A2 protein results in increased secretion of Histamine] (PMID 14642791)

Effects on cell and tissue processes:
- Rabeprazole results in increased histamine secretion mediated by immunoglobulin, in Enterochromaffin-like Cells (PMID 14642791)
- Rabeprazole affects response to xenobiotic stimulus, in Microsomes, Liver (PMID 39643151)
- [Rabeprazole affects response to xenobiotic stimulus] which affects the metabolism of Rivaroxaban, in Microsomes, Liver (PMID 39643151)
